Arabidopsis thaliana: enzymatic reactions outside pathways, EC 6.3

Source: AraCyc

Reactions:
- [glycine cleavage system lipoyl-carrier protein]-L-lysine + ATP + (R)-lipoate => AMP + diphosphate + a [glycine-cleavage complex H protein] N6-lipoyl-L-lysine + H+ (EC 6.3.1.20; RXN0-1141)
   enzyme: lipoate--GcvH protein ligase, encoded by AT3G29010.1; evidence: computational
- L-glutamate + L-tyrosine + L-2,4-diaminobutanoate + 2 L-serine + L-arginine + 2 N5-formyl-N5-hydroxy-L-ornithine + L-lysine + 2 L-threonine + 11 ATP <=> ferribactin + H2O + 11 AMP + 11 diphosphate + 12 H+ (EC 6.3.2; RXN-11126)
   enzyme: ferribactin synthase, encoded by AT5G35930.4; evidence: computational
- 2 D-alanine + ATP => H+ + D-alanyl-D-alanine + phosphate + ADP (EC 6.3.2.4; DALADALALIG-RXN)
   enzyme: D-alanine-D-alanine ligase A, encoded by AT3G08840.7; evidence: computational
- 4-hydroxybenzoate + L-glutamate + ATP => H+ + N-(4-hydroxybenzoyl)-L-glutamate + AMP + diphosphate (EC 6.3; RXN-10887)
   enzyme: N-(4-hydroxybenzoyl)-L-glutamate synthetase, encoded by AT5G13320.1; cofactors: Mg2+; Km ATP 791 µM, 4-hydroxybenzoate 459 µM; evidence: experimental, PMID 19189963. Note: PBS3/GH3.12 has a kcat of 20.36 min -1 and a kcat/Km ratio of 0.0444 min -1 μM^-1 in vitro when glutamate is used in the reaction [PMID 19189963]. It also has an activity of 135.2 +/- 8.6 nmol/min/mg in an acylation assay using 4HBA as the acyl substrate [PMID 19189963].
   enzyme: N-(4-hydroxybenzoyl)-L-glutamate synthetase, encoded by AT1G48690.1, AT5G13320.2, AT1G48670.1, AT1G48660.2, AT5G51470.1; evidence: computational
   enzyme: AT1G23160.1, encoded by AT1G23160.1; evidence: computational
- indole-3-acetate + glycine + ATP => H+ + indole-3-acetyl-glycine + AMP + diphosphate (EC 6.3; RXN-10429)
   enzyme: indole-3-acetyl-glycine synthetase, encoded by AT4G37390.1, AT1G28130.1, AT2G23170.1, AT1G59500.1, AT4G27260.1; evidence: experimental, PMID 15659623
   enzyme: indole-3-acetyl-glycine synthetase, encoded by AT5G13380.1, AT5G13350.1, AT5G13370.1, AT5G13360.3; evidence: computational
   enzyme: indole-3-acetyl-glycine synthetase, encoded by AT5G54510.1; evidence: experimental, PMID 15659623. Note: IAA-Gly has not been reported in Arabidopsis thaliana yet, but, this compound can be detected in wheat fed exogenous IAA.
   enzyme: AT2G14960.1, encoded by AT2G14960.1; evidence: computational
   enzyme: AT2G47750.1, encoded by AT2G47750.1; evidence: computational
- an apo-[3-methylcrotonoyl-CoA:carbon-dioxide ligase (ADP-forming)] + biotin + ATP => a holo-[3-methylcrotonoyl-CoA:carbon-dioxide ligase (ADP-forming)] + diphosphate + AMP (EC 6.3.4.11; 6.3.4.11-RXN)
   enzyme: biotin-[methylcrotonoyl-CoA-carboxylase] ligase, encoded by AT2G25710.1; evidence: computational
   enzyme: biotin--[3-methylcrotonyl-CoA carboxylase] synthetase, encoded by AT1G37150.9; evidence: computational
- indole-3-acetate + L-methionine + ATP => H+ + indole-3-acetyl-methionine + AMP + diphosphate (EC 6.3; RXN-10431)
   enzyme: indole-3-acetyl-methionine synthetase, encoded by AT2G23170.1, AT1G59500.1, AT4G37390.1, AT4G27260.1, AT1G28130.1; evidence: experimental, PMID 15659623
   enzyme: indole-3-acetyl-methionine synthetase, encoded by AT5G13380.1, AT5G13360.3, AT5G13370.1, AT5G13350.1; evidence: computational
   enzyme: AT2G14960.1, encoded by AT2G14960.1; evidence: computational
   enzyme: indole-3-acetyl-methionine synthetase, encoded by AT5G54510.1; evidence: experimental, PMID 15659623. Note: IAA-Met has not be detected in Arabidopsis thaliana, but GH3 enzymes from that plant species can catalyze this reaction in vitro in the presence of IAA and Met [PMID 15659623].
   enzyme: AT2G47750.1, encoded by AT2G47750.1; evidence: computational
- UDP-N-acetyl-α-D-muramoyl-L-alanyl-D-glutamate + D-lysine + ATP => UDP-N-acetyl-α-D-muramoyl-L-alanyl-γ-D-glutamyl-Nε-D-lysine + ADP + phosphate + H+ (EC 6.3.2.37; RXN-12042)
   enzyme: UDP-N-acetylmuramoyl-L-alanyl-D-glutamate-D-lysine ligase, encoded by AT1G63680.1; evidence: computational
- (-)-jasmonate + L-isoleucine + ATP => H+ + (-)-jasmonoyl-L-isoleucine + AMP + diphosphate (EC 6.3; RXN-10435)
   enzyme: amidohydrolase-IAR3, encoded by iar3 (AT1G51760.1); located in endoplasmic reticulum; evidence: experimental, PMID 24052260
   enzyme: IAA-amino acid conjugate hydrolase, encoded by AT1G51780.1, AT5G54140.1; evidence: computational
   enzyme: amidohydrolase-ILL6, encoded by AT1G44350.1; evidence: experimental, PMID 24052260
   enzyme: (-)-jasmonoyl-isoleucine synthetase, encoded by AT2G46370.4; Km L-isoleucine 30 µM, (-)-jasmonate 190 µM; evidence: experimental, PMID 18247047, 15258265
- benzoate + L-glutamate + ATP => H+ + N-benzoyl-L-glutamate + AMP + diphosphate (EC 6.3; RXN-10886)
   enzyme: N-benzoyl-L-glutamate synthetase, encoded by AT1G48690.1, AT1G48670.1, AT1G48660.2, AT5G51470.1, AT5G13320.2; evidence: computational
   enzyme: AT1G23160.1, encoded by AT1G23160.1; evidence: computational
   enzyme: N-benzoyl-L-glutamate synthetase, encoded by AT5G13320.1; inhibited by salicylate (competitive); Km benzoate 867 µM; evidence: experimental, PMID 19189963. Note: PBS3/GH3.12 has a kcat of 3.96 min -1 and a kcat/Km ratio of 0.0046 min -1 μM^-1 in vitro when glutamate is used in the reaction [PMID 19189963]. It also has an activity of 59.6 +/- 1.1 nmol/min/mg in an acylation assay using benzoate as the acyl substrate [PMID 19189963]. Given the relatively low affinity and low catalytic efficiency of this enzyme for benzoate, this compound is not likely to be the favored endogenous substrate [19189963]|.
- indole-3-acetate + L-isoleucine + ATP => H+ + indole-3-acetyl-isoleucine + AMP + diphosphate (EC 6.3; RXN-10430)
   enzyme: indole-3-acetyl-isoleucine synthetase, encoded by AT5G54510.1; evidence: experimental, PMID 15659623. Note: IAA-Ile has not been detected in Arabidopsis thaliana, but, this compound can be produced in vitro by Arabidopsis GH3 enzymes using IAA and Ile [PMID 15659623].
   enzyme: AT2G14960.1, encoded by AT2G14960.1; evidence: computational
   enzyme: indole-3-acetyl-isoleucine synthetase, encoded by AT2G23170.1, AT4G27260.1, AT4G37390.1; evidence: experimental, PMID 15659623
   enzyme: indole-3-acetic acid amido synthetase, encoded by AT1G59500.1; evidence: computational
- a diphthine-[translation elongation factor 2] + ammonium + ATP => H+ + a diphthamide-[translation elongation factor 2] + AMP + diphosphate (EC 6.3.1.14; DIPHTINE--AMMONIA-LIGASE-RXN)
   enzyme: diphthine-ammonia ligase, encoded by AT3G04480.1; evidence: computational
- a folylpolyglutamate(n) + L-glutamate + ATP <=> a folylpolyglutamate(n) + phosphate + ADP (EC 6.3.2.17; RXN-3742; location: chloroplast stroma, mitochondrial lumen, cytosol)
   enzyme: folylpolyglutamate synthase, encoded by AT3G55630.3; located in cytosol; evidence: experimental, PMID 11752472
   enzyme: folylpolyglutamate synthase, encoded by AT5G05980.1; located in chloroplast stroma; evidence: experimental, PMID 11752472
- vanillate + L-glutamate + ATP => H+ + N-vanillate-L-glutamate + AMP + diphosphate (EC 6.3; RXN-10885)
   enzyme: N-vanillate-L-glutamate synthetase, encoded by AT1G48670.1, AT5G51470.1, AT5G13320.2, AT1G48690.1, AT1G48660.2; evidence: computational
   enzyme: AT1G23160.1, encoded by AT1G23160.1; evidence: computational
   enzyme: N-vanillate-L-glutamate synthetase, encoded by AT5G13320.1; evidence: experimental, PMID 19189963. Note: This enzyme has an activity of 95.2 +/- 2.4 nmol/min/mg in an acylation assay using vanillate as the acyl substrate [PMID 19189963].
- indole-3-acetate + L-proline + ATP => H+ + indole-3-acetyl-proline + AMP + diphosphate (EC 6.3; RXN-10434)
   enzyme: indole-3-acetyl-proline synthetase, encoded by AT4G37390.1; evidence: experimental, PMID 15659623. Note: IAA-Pro has not been detected in Arabidopsis thaliana plants to date but in can be synthesized in vitro using Arabidopis GH3 enzymes in the presence of IAA and Pro [PMID 15659623].
   enzyme: indole-3-acetyl-proline synthetase, encoded by AT4G27260.1; evidence: experimental, PMID 15659623
- indole-3-acetate + L-tryptophan + ATP => H+ + indole-3-acetyl-tryptophan + AMP + diphosphate (EC 6.3; RXN-10433)
   enzyme: indole-3-acetyl-tryptophan synthetase, encoded by AT4G37390.1, AT4G27260.1, AT2G23170.1, AT1G28130.1, AT1G59500.1; evidence: experimental, PMID 15659623
   enzyme: AT2G47750.1, encoded by AT2G47750.1; evidence: computational
   enzyme: indole-3-acetyl-tryptophan synthetase, encoded by AT5G54510.1; evidence: experimental, PMID 15659623. Note: IAA-Trp has not been detected in Arabidopsis thalian plants to date but in can be synthesized in vitro using Arabidopis GH3 enzymes in the presence of IAA and Trp [PMID 15659623].
   enzyme: indole-3-acetyl-tryptophan synthetase, encoded by AT5G13360.3, AT5G13350.1, AT5G13370.1, AT5G13380.1; evidence: computational
   enzyme: AT2G14960.1, encoded by AT2G14960.1; evidence: computational
- UDP-N-acetyl-α-D-muramoyl-L-alanyl-D-glutamate + L-lysine + ATP => H+ + phosphate + UDP-N-acetyl-α-D-muramoyl-L-alanyl-γ-D-glutamyl-L-lysine + ADP (EC 6.3.2.7; 6.3.2.7-RXN)
   enzyme: UDP-N-acetylmuramoyl-L-alanyl-D-glutamate-L-lysine ligase, encoded by AT1G63680.1; evidence: computational
- 4-aminobenzoate + L-glutamate + ATP => H+ + p-aminobenzoyl glutamate + AMP + diphosphate (EC 6.3; RXN-10884)
   enzyme: N-(4-aminobenzoyl)-L-glutamate synthetase, encoded by AT1G48660.2, AT5G51470.1, AT1G48690.1, AT5G13320.2, AT1G48670.1; evidence: computational
   enzyme: AT1G23160.1, encoded by AT1G23160.1; evidence: computational
   enzyme: N-(4-aminobenzoyl)-L-glutamate synthetase, encoded by AT5G13320.1; Km ATP 636 µM, 4-aminobenzoate 153 µM; evidence: experimental, PMID 19189963. Note: PBS3/GH3.12 has a kcat of 2.74 min -1 and a kcat/Km ratio of 0.0179 min -1 μM^-1 in vitro when glutamate is used in the reaction [PMID 19189963]. It also has an activity of 91.1 +/- 1.4 nmol/min/mg in an acylation assay using pABA as the acyl substrate [PMID 19189963]. The enzyme appears to be active at a pH of 8.0 and 8.5 for pABA-Glu amino acid conjugation, but it loses activity at pH 7.5 [PMID 19189963].
- indole-3-acetate + L-tyrosine + ATP => H+ + indole-3-acetyl-tyrosine + AMP + diphosphate (EC 6.3; RXN-10432)
   enzyme: indole-3-acetyl-tyrosine synthetase, encoded by AT5G54510.1; evidence: experimental, PMID 15659623. Note: IAA-Tyr has not been detected in Arabidopsis thaliana plants to date but in can be synthesized in vitro using Arabidopis GH3 enzymes in the presence of IAA and Tyr [PMID 15659623] and it can also be cleaved by Arabidopsis IAA-amido hydrolases [PMID 11923288].
   enzyme: indole-3-acetyl-tyrosine synthetase, encoded by AT4G37390.1, AT4G27260.1, AT1G28130.1, AT1G59500.1, AT2G23170.1; evidence: experimental, PMID 15659623
   enzyme: indole-3-acetyl-tyrosine synthetase, encoded by AT5G13370.1, AT5G13360.3, AT5G13350.1, AT5G13380.1; evidence: computational
   enzyme: AT2G14960.1, encoded by AT2G14960.1; evidence: computational
   enzyme: AT2G47750.1, encoded by AT2G47750.1; evidence: computational
